papla-GEM: Starch and sucrose metabolism
Organism: Papiliotrema laurentii
19 reactions and 22 genes.

1. alpha,alpha-trehalase (r_0193), EC 3.2.1.28
   H2O + trehalose → 2 D-glucose  (vacuole)
   Genes: PAPLA_03770

2. alpha-glucosidase (r_0198), EC 3.2.1.10, 3.2.1.20
   H2O + maltose → 2 D-glucose  (cytoplasm)
   Genes: PAPLA_02719

3. hexokinase (D-glucose:ATP) (r_0534), EC 2.7.1.1, 2.7.1.2
   ATP + D-glucose → ADP + D-glucose 6-phosphate + H+  (cytoplasm)
   Genes: PAPLA_01860 or PAPLA_03777

4. alpha,alpha-trehalose-phosphate synthase (UDP-forming) (r_0195), EC 2.4.1.15, 3.1.3.12
   D-glucose 6-phosphate + UDP-D-glucose → alpha,alpha-trehalose 6-phosphate + H+ + UDP  (cytoplasm)
   Genes: PAPLA_01725 or PAPLA_03918

5. trehalose-phosphatase (r_1051), EC 2.4.1.15, 3.1.3.12
   alpha,alpha-trehalose 6-phosphate + H2O → phosphate + trehalose  (cytoplasm)
   Genes: PAPLA_01725 or PAPLA_03918

6. alpha,alpha-trehalase (r_0194), EC 3.2.1.28
   H2O + trehalose → 2 D-glucose  (cytoplasm)
   Genes: PAPLA_03770

7. glucose-6-phosphate isomerase (r_0467), EC 5.3.1.9
   D-glucose 6-phosphate ⇌ D-fructose 6-phosphate  (cytoplasm)
   Genes: PAPLA_03864

8. phosphoglucomutase (r_0888), EC 5.4.2.2
   D-glucose 6-phosphate ⇌ D-glucose 1-phosphate  (cytoplasm)

9. UTP-glucose-1-phosphate uridylyltransferase (r_1084), EC 2.7.7.9
   D-glucose 1-phosphate + H+ + UTP ⇌ diphosphate + UDP-D-glucose  (cytoplasm)

10. 1,3-beta-glucan synthase (r_0005), EC 2.4.1.34
   UDP-D-glucose [cytoplasm] → (1->3)-beta-D-glucan [cell envelope] + H+ [cytoplasm] + UDP [cytoplasm]
   Genes: PAPLA_05671

11. glycogen (starch) synthase (r_0510), EC 2.4.1.11, 2.4.1.186
   H2O + UDP-D-glucose → glycogen + H+ + UDP  (cytoplasm)
   Genes: PAPLA_01726

12. glucan 1,4-alpha-glucosidase (r_0463), EC 2.4.1.25, 3.2.1.33
   glycogen + H2O → D-glucose  (cytoplasm)
   Genes: PAPLA_01354

13. glycogen phosphorylase (r_0511), EC 2.4.1.1
   glycogen + phosphate → D-glucose 1-phosphate  (cytoplasm)
   Genes: PAPLA_05741 or PAPLA_05742

14. exo-1,3-beta-glucan glucohydrase (r_0370), EC 3.2.1.58, 3.2.1.6
   (1->3)-beta-D-glucan + H2O → D-glucose  (extracellular)
   Genes: PAPLA_00342 or PAPLA_03283 or PAPLA_04283 or PAPLA_04449 or PAPLA_05662

15. hexokinase (D-fructose:ATP) (r_0533), EC 2.7.1.1
   ATP + D-fructose → ADP + D-fructose 6-phosphate + H+  (cytoplasm)
   Genes: PAPLA_01860 or PAPLA_03777

16. hexokinase (D-mannose:ATP) (r_0535), EC 2.7.1.1
   ATP + D-mannose → ADP + D-mannose 6-phosphate + H+  (cytoplasm)
   Genes: PAPLA_01860 or PAPLA_03777

17. cellobiose glucohydrolase (y300056), EC 3.2.1.21
   cellobiose + H2O → 2 D-glucose  (cytoplasm)
   Genes: PAPLA_00291 or PAPLA_00872 or PAPLA_02750 or PAPLA_04198

18. phosphopentomutase (r_0907), EC 5.4.2.2, 5.4.2.7
   alpha-D-ribose 1-phosphate(2-) ⇌ ribose-5-phosphate  (cytoplasm)

19. sucrose hydrolyzing enxyme (r_1024), EC 3.2.1.26
   H2O + sucrose → D-fructose + D-glucose  (extracellular)
   Genes: PAPLA_00169